UMP biosynthesis via de novo pathway in Aspergillus fumigatus (strain ATCC MYA-4609 / CBS 101355 / FGSC A1100 / Af293) (Neosartorya fumigata)

Class: Pyrimidine metabolism

Sub-pathway: UMP from orotate
Step 2 of 2: Orotidine 5'-phosphate decarboxylase, gene pyrG, UniProt O13410, EC 4.1.1.23
  orotidine 5'-phosphate + H(+) = UMP + CO2 [RHEA:11596]
